RHEA:50508: N-terminal amino-acid N(alpha)-acetyltransferase NatA

Enzyme classification: EC 2.3.1.255, N-terminal amino-acid N(alpha)-acetyltransferase NatA
Equation: N-terminal L-valyl-[protein] + acetyl-CoA = N-terminal N(alpha)-acetyl-L-valyl-[protein] + CoA + H(+)
Left side:
- N-terminal L-valyl-[protein]: GENERIC:12705; reactive part N-terminal L-valine residue (CHEBI:64741)
- acetyl-CoA [acetyl-CoA(4−)]: CHEBI:57288; formula C23H34N7O17P3S, charge -4; SMILES CC(=O)SCCNC(=O)CCNC(=O)[C@H](O)C(C)(C)COP(=O)([O-])OP(=O)([O-])OC[C@H]1O[C@@H](n2cnc3c(N)ncnc32)[C@H](O)[C@@H]1OP(=O)([O-])[O-]
Right side:
- N-terminal N(alpha)-acetyl-L-valyl-[protein]: GENERIC:12706; reactive part N-terminal N(alpha)-acetyl-L-valine residue (CHEBI:133371)
- CoA [coenzyme A(4−)]: CHEBI:57287; formula C21H32N7O16P3S, charge -4; SMILES CC(C)(COP(=O)([O-])OP(=O)([O-])OC[C@H]1O[C@@H](n2cnc3c(N)ncnc32)[C@H](O)[C@@H]1OP(=O)([O-])[O-])[C@@H](O)C(=O)NCCC(=O)NCCS
- H(+) [hydron]: CHEBI:15378; formula H, charge 1; SMILES [H+]
Reaction SMILES (left to right): *C(=O)[C@@H]([NH3+])C(C)C.CC(=O)SCCNC(=O)CCNC(=O)[C@H](O)C(C)(C)COP(=O)([O-])OP(=O)([O-])OC[C@H]1O[C@@H](N2C=NC3=C2N=CN=C3N)[C@H](O)[C@@H]1OP(=O)([O-])[O-]>>*C(=O)[C@@H](NC(C)=O)C(C)C.CC(C)(COP(=O)([O-])OP(=O)([O-])OC[C@H]1O[C@@H](N2C=NC3=C2N=CN=C3N)[C@H](O)[C@@H]1OP(=O)([O-])[O-])[C@@H](O)C(=O)NCCC(=O)NCCS.[H+]
Status: approved, chemically balanced.
Gene Ontology function: GO:0004596 protein-N-terminal amino-acid acetyltransferase activity
Cross-references: MetaCyc RXN-17859
Specific form of: an N-terminal L-alpha-aminoacyl-[protein] + acetyl-CoA = N-terminal N(alpha)-acetyl-L-alpha-aminoacyl-[protein] + CoA + H(+) (RHEA:21028)

Enzymes curated in Swiss-Prot (17 proteins, 9 organisms):
- Arabidopsis thaliana (Mouse-ear cress): NSI, GCN5-related N-acetyltransferase 2, chloroplastic (Q7X9V3; experimental; PMID:32633465); GNAT6, GCN5-related N-acetyltransferase 6, chloroplastic (Q8GUT5; experimental; PMID:32633465); GNAT7, GCN5-related N-acetyltransferase 7, chloroplastic (Q94AC8; experimental; PMID:32633465); GNAT10, GCN5-related N-acetyltransferase 10, chloroplastic (Q9C7G6; experimental; PMID:32633465); NAA10, N-terminal acetyltransferase A complex catalytic subunit NAA10 (Q9FKI4; experimental; PMID:25966763); GNAT5, GCN5-related N-acetyltransferase 5, chloroplastic (Q9LR91; experimental; PMID:32633465); GNAT4, GCN5-related N-acetyltransferase 4, chloroplastic (Q9ZV08; experimental; PMID:25951519, PMID:32633465)
- Homo sapiens (Human): NAA10, N-alpha-acetyltransferase 10 (P41227; experimental; PMID:15496142, PMID:19420222, PMID:25489052); NAA11, N-alpha-acetyltransferase 11 (Q9BSU3; by similarity)
- Mycobacterium tuberculosis (strain ATCC 25618 / H37Rv): rimI, N-alpha-acetyltransferase RimI (I6YG32; experimental; PMID:27353550)
- Saccharomyces cerevisiae (strain ATCC 204508 / S288c) (Baker's yeast): ARD1, N-terminal acetyltransferase A complex catalytic subunit ARD1 (P07347; experimental; PMID:1600941, PMID:2551674)
- Bos taurus (Bovine): NAA10, N-alpha-acetyltransferase 10 (Q2KI14; by similarity)
- Caenorhabditis elegans: daf-31, N-alpha-acetyltransferase daf-31 (O61219; by similarity)
- Mus musculus (Mouse): Naa11, N-alpha-acetyltransferase 11 (Q3UX61; by similarity); Naa10, N-alpha-acetyltransferase 10 (Q9QY36; by similarity)
- Rattus norvegicus (Rat): Naa11, N-alpha-acetyltransferase 11 (Q4V8K3; by similarity)
- Schizosaccharomyces pombe (strain 972 / ATCC 24843) (Fission yeast): ard1, N-terminal acetyltransferase A complex catalytic subunit ard1 (Q9UTI3; by similarity)

Literature: PMID:12888564, PMID:1600941, PMID:32633465, PMID:25966763, PMID:14517307, PMID:25987439, PMID:15496142, PMID:2551674, PMID:27353550
